Mir106b (MGI:MGI:3619060)
GO-CAM causal activity model. Organism: Mus musculus.

Annotated activities:
- Mir106b acts causally upstream of or within negative regulation of B cell apoptotic process [genetic interaction: PMID 18329372]
- Mir106b acts causally upstream of or within negative regulation of apoptotic process [genetic interaction: PMID 18329372]
- Mir106b acts causally upstream of or within response to wounding [expression pattern: PMID 24205035]
- Mir106b acts causally upstream of or within in utero embryonic development [genetic interaction: PMID 18329372]
- Mir106b acts causally upstream of or within response to bacterium [expression pattern: PMID 24205035]
- Mir106b acts causally upstream of or within sensory perception of sound [expression pattern: PMID 23646144]
- Mir106b acts causally upstream of or within long-term synaptic potentiation [expression pattern: PMID 25858512]
- Mir106b acts causally upstream of or within Wnt signaling pathway (occurs in skin) [direct assay: PMID 16682203]
Other statements:
- Mir106b (located in extracellular exosome) [direct assay: PMID 24205035]
- Mir106b (part of RISC complex) [direct assay: PMID 23185045]